Gentamicin sulfate
KEGG compound C11334
Also called: Gentamycin sulfate; Gentamicin C complex sulfate

Properties
  Formula: C19H37N5O7(R1)(R2). H2SO4

Comment
  Same as: D01063

Cross-references
  CAS: 1405-41-0
  PubChem: 13509
  NIKKAJI: J399.179B
